Caption: Participation of SUMOylation in molecular signalling pathways involved in ischemic cardiomyopathy. Zinc mediated Drp1 SUMOylation inhibits mitochondrial disfunction and SERCA2a SUMOylation increases mitochondrial membrane potential inhibiting apoptosis demonstrating the friendly nature of SUMO. Decreased levels of SUMOylated PPARγ activates the NFκB pathway, again displaying the beneficial role of SUMO conjugation. Drp1 dynamin related protein 1, HIF 1α hypoxia inducible factor 1α, NFκB nuclear factor κB, PIAS1 protein inhibitor of activated STAT 1, PPAR peroxisome proliferator-activated receptor, SENP sentrin/SUMO-specific proteases, SERCA2a Sarco/endoplasmic reticulum Ca2+-ATPase 2a, Zn zinc
Paper: SUMO proteins in the cardiovascular system: friend or foe?. Prithviraj Manohar Vijaya Shetty, et al. J Biomed Sci. 2020;27:98. PMC7585181, F5
Pathway figure: Participation of SUMOylation in molecular signalling pathways involved in ischemic cardiomyopathy
